Eosine Yellowish-(YS)
Homo sapiens, Comparative Toxicogenomics Database, MeSH D004801

Interactions in context:
- Eosine Yellowish-(YS) inhibits the reaction [IYD protein results in increased metabolism of Monoiodotyrosine] (PMID 33352258)
